Chronic cytotoxicity leading to hepatocellular adenomas and carcinomas (in mouse and rat)
Adverse outcome pathway 118, AOP-Wiki. Short name: Chronic cytotoxicity- HCC

Abstract:
This putative adverse outcome pathway (AOP) outlines potential key events leading to a tumor outcome in standard carcinogenicity models. This information is based largely on modes of action described previously in cited literature sources and is intended as a resource template for AOP development and data organization. Presentation in this Wiki does not indicate EPA acceptance of a particular pathway for a given reference agent, only that the information has been proposed in some manner. In addition, this putative AOP relates to the model species indicated and does not directly address issues of human relevance.

Events in order:
1. Molecular initiating event: Increase, Cytotoxicity (hepatocytes) [cellular level]
2. Key event: Increase, Regenerative cell proliferation (hepatocytes) [cellular level]
3. Key event: Increase, Preneoplastic foci (hepatocytes) [cellular level]
4. Adverse outcome: Increase, hepatocellular adenomas and carcinomas [tissue level]

Causal links:
- Increase, Cytotoxicity (hepatocytes) -> Increase, Regenerative cell proliferation (hepatocytes) (adjacent)
- Increase, Regenerative cell proliferation (hepatocytes) -> Increase, Preneoplastic foci (hepatocytes) (adjacent)
- Increase, Preneoplastic foci (hepatocytes) -> Increase, hepatocellular adenomas and carcinomas (adjacent)

Taxa (evidence): Mus musculus, Rattus norvegicus
Sex: Male, Female

References:
Holsapple, M. P., Pitot, H. C., Cohen, S. M., Boobis, A. R., Klaunig, J. E., Pastoor, T., . . . Dragan, Y. P. (2006). Mode of action in relevance of rodent liver tumors to human cancer risk. Toxicol Sci, 89(1), 51-56. doi: 10.1093/toxsci/kfj001
Pastoor, T., Rose, P., Lloyd, S., Peffer, R., & Green, T. (2005). Case Study: Weight of Evidence Evaluation of the Human Health Relevance of Thiamethoxam-Related Mouse Liver Tumors. Toxicological Sciences, 86(1), 56-60. doi: 10.1093/toxsci/kfi126